# STARD10
Organism: Homo sapiens
Identifier: Q9Y365
Protein name: START domain-containing protein 10

Regulation collected from pathway and interaction resources:
1. CSNK2A1 (Casein kinase II subunit alpha) inhibits STARD10 [HPRD, PhosphoSite, SIGNOR, iPTMnet, phosphoELM; PMID 17561512]
2. MYC (Myc proto-oncogene protein) inhibits STARD10 [SPIKE; PMID 17093053]
3. ESR1 (Estrogen receptor) regulates transcription of STARD10 [ENCODE-proximal, HTRIdb, PAZAR, ReMap, DoRothEA confidence B; PMID 18414489]
4. FOXP3 (Forkhead box protein P3) regulates transcription of STARD10 [HTRIdb; PMID 20554955]
5. hsa-miR-638 targets the mRNA of STARD10 [miRTarBase; PMID 28412359]
6. Phosphorylation at Ser284 by CSNK2A1 [HPRD, PhosphoSite, SIGNOR, phosphoELM; PMID 17561512]

Intercellular roles and location: intracellular